Almadrate sulfate (USAN)
KEGG drug D02819

Properties:
  Formula: Mg2Al4H6SO14. xH2O

Efficacy:
  Antacid

Class:
  Gastrointestinal agent
  DG01975  Agents for peptic ulcer
  DG01954  Antacid

Classification:
  Drug groups > Gastrointestinal agent > DG01975  Agents for peptic ulcer > DG01954  Antacid

Cross-references:
  PubChem: 17396977
